Pathway figure: Canonical leptin signaling in hypothalamic neurons
Paper: Novel Insights into How Overnutrition Disrupts the Hypothalamic Actions of Leptin. Stefanie Fruhwürth, et al. Front Endocrinol (Lausanne). 2018;9:89. PMC5879088, F1
Text mining of the figure suggests these Homo sapiens genes: SOD3, NOX4, JAK2, STAT3, POMC, AGRP

Caption: A novel pathway essential for canonical leptin signaling in hypothalamic neurons. Leptin activates signaling pathways to control the expression of appetite-regulating neuropeptides [proopiomelanocortin (POMC) and agouti-related peptide (AgRP)] in hypothalamic neurons. The canonical Janus kinase 2 (JAK2)–signal transducer and activator of transcription 3 (STAT3) signaling pathway is shown in blue. In red is the newly discovered NSAPP pathway that we showed to be essential for producing an intracellular burst of H2O2 that inhibits key protein tyrosine phosphatases (PTPases), thereby allowing canonical leptin signaling to propagate. Normal leptin signaling is required to suppress appetite and to stimulate white adipose tissue (WAT) browning and brown adipose tissue (BAT) thermogenic activity. Pointed arrowheads indicate stimulation of the immediately downstream molecule or process; flat arrowheads indicate inhibition. Specific phosphorylation sites are indicated within yellow ovals. The double line indicates the plasma membrane; all molecules above it are extracellular, and all named molecules below it in the schematic are intracellular. The leptin receptor (LepRb), NADPH oxidase-4 (NOX4), and aquaporins are transmembrane molecules. Solid lines represent experimentally demonstrated pathways; dotted lines are less well-characterized or putative. Adapted from Ref. (–).
